D-Gal alpha 1->6D-Gal alpha 1->6D-Glucose + H2O <=> D-Galactose + Melibiose
KEGG reaction R05549

Equation:
D-Gal alpha 1->6D-Gal alpha 1->6D-Glucose + H2O <=> D-Galactose + Melibiose

Compounds:
  H2O (C00001, H2O)
  D-Galactose (C00124, C6H12O6)
  Melibiose (C05402, C12H22O11)
  D-Gal alpha 1->6D-Gal alpha 1->6D-Glucose (C05404, C18H32O16)

Substrate-product pairs:
  Melibiose / D-Gal alpha 1->6D-Gal alpha 1->6D-Glucose (RC00059)
  D-Galactose / D-Gal alpha 1->6D-Gal alpha 1->6D-Glucose (RC00451)

Pathways:
  Galactose metabolism (map00052)
  Metabolic pathways (map01100)

Enzymes:
  alpha-galactosidase (EC 3.2.1.22)

Orthologs:
  alpha-galactosidase (GLA, K01189): human GLA
  alpha-galactosidase (melA, K07406): E. coli melA
  alpha-galactosidase (galA, rafA, K07407): Arabidopsis AT3G56310, AGAL2, AGAL1

Comment:
  Same as: R06096
